Type: protein
Organism: Homo sapiens

Targets:
- [this protein] up-regulates the activity of UBE2V1 by binding. PMID 20551964
- [this protein] up-regulates H2AX by ubiquitination. PMID 18077395
- [this protein] up-regulates the activity of TRAF2 by ubiquitination. PMID 14713952
- [this protein] up-regulates the activity of TRIM63 by ubiquitination. PMID 19240029

Regulator: UBE2N
Identifier: P61088
Protein name: Ubiquitin-conjugating enzyme E2 N